Relations of Homo sapiens ERVH-6 in Comparative Toxicogenomics Database, through Pathway Commons

ERVH-6 is affected by entinostat [PMID 26272509]; valproic acid [PMID 28001369].